Organism: Plasmodium falciparum 3D7
Source: Malaria Parasite Metabolic Pathways (MPMP)

Roles in the map and the genes that fill them:
- PF3D7_1451500: pre-mRNA-splicing factor CWF18, putative
- PF3D7_0713000: rifin PIR protein
- PF3D7_1418500
- PF3D7_1479900: stevor PIR protein
- PF3D7_1146500
- PF3D7_0200400: stevor PIR protein
- PF3D7_0527800
- PF3D7_0522500: 50S ribosomal protein L17, apicoplast, putative
- PF3D7_0700800: Pfmc-2TM Maurer's cleft two transmembrane protein
- PF3D7_1476300: Plasmodium exported protein (PHISTb), unknown function
- PF3D7_1476900
- PF3D7_1372100
- PF3D7_1476400
- PF3D7_0308400
- PF3D7_0402700
- PF3D7_0731700: Plasmodium exported protein (hyp9), unknown function
- PF3D7_0101400: exported protein family 1, pseudogene
- PF3D7_1100800: Pfmc-2TM Maurer's cleft two transmembrane protein
- PF3D7_1371900: Plasmodium exported protein, unknown function
- PF3D7_0221700
- PF3D7_0601700
- PF3D7_1479600: PIR protein rifin
- PF3D7_1114000: dynein light chain Tctex-type, putative
- PF3D7_1372000: Plasmodium exported protein (PHISTa), unknown function
- PF3D7_1369900
- PF3D7_0412900
- PF3D7_1139000
- PF3D7_0301500
- PF3D7_1213100
- PF3D7_1252900: Plasmodium exported protein, unknown function
- PF3D7_0701600: Pfmc-2TM Maurer's cleft two transmembrane protein
- PF3D7_0632100: rifin
- PF3D7_1040900: PIR protein rifin
- PF3D7_1101400
- PF3D7_0935700: Plasmodium exported protein, unknown function
- PF3D7_1253800: Plasmodium exported protein (PHISTa), unknown function
- PF3D7_0112400
- PF3D7_0620900
- PF3D7_1213000
- PF3D7_0109100: LCCL domain-containing protein
- PF3D7_1031000: ookinete surface protein p25
- PF3D7_0936400: ring-exported protein 4
- PF3D7_1137000
- PF3D7_1253300
- PF3D7_1300400: PIR protein rifin
- PF3D7_1418800
- PF3D7_0413300: rifin
- PF3D7_0514400
- PF3D7_0936700: lysophospholipase, putative
- PF3D7_0522900
- PF3D7_1438200
- PF3D7_0930200: leucine-rich repeat protein
- PF3D7_1479500
- PF3D7_0610300
- PF3D7_0200700
- PF3D7_0600400
- PF3D7_0219200: 40S ribosomal protein S30
- PF3D7_1114200: GTPase-activating protein, putative
- PF3D7_0712500
- PF3D7_0222800: PIR protein stevor
- PF3D7_0712400
- PF3D7_1469700: mediator of RNA polymerase II transcription subunit 6, putative
- PF3D7_0515900: NLI interacting factor-like phosphatase, putative
- PF3D7_0221000
- PF3D7_1367800: secreted ookinete protein, putative
- PF3D7_0832000: PIR protein stevor
- PF3D7_0500400: rifin
- PF3D7_0732900: PIR protein rifin
- PF3D7_0700200: PIR protein rifin
- PF3D7_1145700: bicoid-interacting protein BIN3, putative
- PF3D7_1040700: PIR protein rifin
- PF3D7_1149400: Plasmodium exported protein, unknown function
- PF3D7_0424800: Plasmodium exported protein (PHISTb), unknown function
- PF3D7_0113600
- PF3D7_1432000: syntaxin, Qa-SNARE family
- PF3D7_0513400: GTP-binding protein yiha1, yiha1
- PF3D7_1469000
- PF3D7_1015700: tubulin binding cofactor c, putative
- PF3D7_0714700
- PF3D7_1001100: acyl-CoA binding protein, isoform 1, ACBP1
- PF3D7_0831700: PfHsp70-x
- PF3D7_1400800
- PF3D7_0833400: rifin PIR protein
- PF3D7_0828500: translation initiation factor eIF-2B subunit alpha, putative
- PF3D7_0102600
- PF3D7_0732500: rifin PIR protein
- PF3D7_0832400: PIR protein stevor
- PF3D7_1446800: heme detoxification protein
- PF3D7_0223100: PIR protein rifin
- PF3D7_1438700: DNA primase small subunit
- PF3D7_0601200: Pfmc-2TM Maurer's cleft two transmembrane protein
- PF3D7_0100800
- PF3D7_1148700: Plasmodium exported protein (PHISTc), unknown function gametocyte exported protein 12
- PF3D7_0101600: PIR protein rifin
- PF3D7_0220300
- PF3D7_1100700
- PF3D7_1252000
- PF3D7_0901100: rifin
- PF3D7_0700500: rifin
- PF3D7_0201700: DnaJ protein, putative
- PF3D7_0201600
- PF3D7_0301700: Plasmodium exported protein, unknown function
- PF3D7_1245100: kinesin-13, putative
- PF3D7_0301100
- PF3D7_0706800
- PF3D7_0201800: knob associated heat shock protein 40
- PF3D7_1341000
- PF3D7_0600900
- PF3D7_1040800
- PF3D7_1400400: PIR protein rifin
- PF3D7_1040000: rifin
- PF3D7_1370500
- PF3D7_0324400
- PF3D7_0200500: rifin PIR protein
- PF3D7_0901600: PIR protein stevor
- PF3D7_0832200: Plasmodium exported protein (PHISTa-like), unknown function
- PF3D7_1135000: PQ-loop repeat-containing protein
- PF3D7_0201500: Plasmodium exported protein (hyp9), unknown function
- PF3D7_1370100
- PF3D7_1253200: hypothetical protein
- PF3D7_1000500: rifin PIR protein
- PF3D7_0221100
- PF3D7_0202000
- PF3D7_0527700
- PF3D7_0425500: PIR protein stevor
- PF3D7_0101300
- PF3D7_0201900: erythrocyte membrane protein 3
- PF3D7_0114100: Pfmc-2TM Maurer's cleft two transmembrane protein
- PF3D7_0730700
- PF3D7_1001000: chondroitin sulfate a ligand; plasmodium exported protein (hyp12)
- PF3D7_0832100
- PF3D7_0831900
- PF3D7_0425900: PIR protein rifin
- PF3D7_1253600
- PF3D7_1300900: PIR protein stevor
- PF3D7_0732400: PIR protein rifin
- PF3D7_0700600
- PF3D7_0732100

This is the pathway Geldanamycin - effect of drug on gene transcription

Category: Drug > Mode of action
